Excessive reactive oxygen species leading to growth inhibition via fatty acid oxidation and reduced cell proliferation
Adverse outcome pathway 601, AOP-Wiki. Short name: ROS leading to growth inhibition via fatty acid oxidation and reduced cell proliferation

Events in order:
1. Molecular initiating event: Increase, Reactive oxygen species [cellular level]
2. Key event: Increase, Oxidative Stress [molecular level]
3. Key event: Increase, Protein oxidation [molecular level]
4. Key event: Decrease, Fatty acid beta-oxidation [cellular level]
5. Key event: Decrease, Adenosine triphosphate pool [cellular level]
6. Key event: Decrease, Cell proliferation [cellular level]
7. Adverse outcome: Decrease, Growth [individual level]

Causal links:
- Increase, Reactive oxygen species -> Increase, Oxidative Stress (adjacent)
- Increase, Oxidative Stress -> Increase, Protein oxidation (adjacent)
- Increase, Protein oxidation -> Decrease, Fatty acid beta-oxidation (adjacent)
- Decrease, Fatty acid beta-oxidation -> Decrease, Adenosine triphosphate pool (adjacent)
- Decrease, Adenosine triphosphate pool -> Decrease, Cell proliferation (adjacent)
- Decrease, Cell proliferation -> Decrease, Growth (adjacent)

Regulatory relevance (Decrease, Growth):
Growth is a regulatory relevant chronic toxicity endpoint for almost all organisms. Multiple OECD test guidelines have included growth either as a main endpoint of concern, or as an additional endpoint to be considered in the toxicity assessments. Relevant test guidelines include, but not only limited to:
-Test No. 201: Freshwater Alga and Cyanobacteria, Growth Inhibition Test
-Test No. 208: Terrestrial Plant Test: Seedling Emergence and Seedling Growth Test
-Test No. 211: Daphnia magna Reproduction Test
-Test No. 212: Fish, Short-term Toxicity Test on Embryo and Sac-Fry Stages
-Test No. 215: Fish, Juvenile Growth Test
-Test No. 221: Lemna sp. Growth Inhibition Test
-Test No. 228: Determination of Developmental Toxicity to Dipteran Dung Flies (Scathophaga stercoraria L. (Scathophagidae), Musca autumnalis De Geer (Muscidae))
-Test No. 241: The Larval Amphibian Growth and Development Assay (LAGDA)
-Test No. 407: Repeated Dose 28-day Oral Toxicity Study in Rodents
-Test No. 408: Repeated Dose 90-Day Oral Toxicity Study in Rodents
-Test No. 416: Two-Generation Reproduction Toxicity
-Test No. 422: Combined Repeated Dose Toxicity Study with the Reproduction/Developmental Toxicity Screening Test
-Test No. 443: Extended One-Generation Reproductive Toxicity Study
-Test No. 453: Combined Chronic Toxicity/Carcinogenicity Studies

Known modulating factors:
Modulating Factor (MF) | Influence or Outcome | KER(s) involved
| |